# PKD

Organism: Rattus norvegicus
Source: iPTMnet
Note: the organism is that of the substrates

Substrates (phosphorylation sites) (2):
- Kidins220 (kinase D-interacting substrate 220): S918 (UniProt); PMID 10998417
- Trpv1 (transient receptor potential cation channel, subfamily V, member 1): S116 (UniProt); PMID 12194871
